PSMB1: pathway-derived functional interactions
Reactome functional interaction network. Organism: Homo sapiens.

PSMB1 acts on [catalysis] AMER1, ANAPC1, ANAPC10, ANAPC11, ANAPC15, ANAPC16, ANAPC2, ANAPC4, ANAPC5, ANAPC7, APC, APOBEC3G, AURKA, AURKB, AXIN1, AXIN2, BIRC2, BIRC3, BTRC, BUB1B, BUB3, CCDC22, CCND1, CCNE1, CCNE2, CD4, CD40, CD40LG, CDC16, CDC20, CDC23, CDC25A, CDC26, CDC27, CDC6, CDK1, CDK2, CDKN1A, CDKN1B, CFTR, CKS1B, COMMD1, COP1, CRY1, CRY2, CSNK1A1, CTNNB1, CUL1, CUL2, CUL3, CUL5, DVL1, DVL2, DVL3, EGLN1, EGLN3, ELOB, ELOC, EPAS1, FBXL7, FBXO5, FZR1, GLI1, GLI2, GLI3, GMNN, GSK3B, GTSE1, HECW1, HIF1A, HIF3A, HIVEP3, HNRNPD, ITCH, KLHL12, LIMD1, LTA, LTB, LTBR, MAD2L1, MAP3K14, MAPK6, NF1, NFE2L2, NFKB1, NFKB2, NFKBIA, NFKBIB, NFKBIE, NOTCH4, NUMB, OAZ1, OAZ2, OAZ3, ODC1, ORC1, PAK2, PER1, PER2, PLK1, PRICKLE1, PTEN, PTTG1, RB1, RBX1, REL, RELA, RELB, RNF146, ROBO3, RPS27A, RUNX2, RUNX3, SHH, SKP1, SKP2, SMURF2, SPOP, SPRED1, SUFU, TNF, TNFRSF11A, TNFRSF12A, TNFRSF13C, TNFRSF1B, TNFSF11, TNFSF12, TNFSF13B, TNFSF14, TNKS, TNKS2, TP53, TP73, TRAF2, TRAF3, UBA52, UBB, UBC, UBE2C, UBE2D1, UBE2E1, UBE2S, UBXN7, VHL, WWP1, ZSWIM8.
PSMB1 is functionally linked, without direction, to [same complex, shared input] ADRM1, NEDD8, NUB1, POMP, PSMA1, PSMA2, PSMA3, PSMA4, PSMA5, PSMA6, PSMA7, PSMA8, PSMB2, PSMB3, PSMB4, PSMB5, PSMB6, PSMB7, PSMC1, PSMC2, PSMC3, PSMC4, PSMC5, PSMC6, PSMD1, PSMD11, PSMD12, PSMD13, PSMD14, PSMD2, PSMD3, PSMD6, PSMD7, PSMD8, PSME1, PSME2, PSME3, PSME4, PSMF1, PSMG1, PSMG2, RIPPLY2, SEM1, TBX6, UBD, UCHL5, USP14.
PSMB1 is functionally linked, without direction, to [shared input] PAAF1, PSMD10, PSMD4, PSMD5, PSMG3, PSMG4.